FMN biosynthesis in Synechocystis sp. (strain ATCC 27184 / PCC 6803 / Kazusa)

Class: Cofactor biosynthesis

Sub-pathway: FMN from riboflavin (ATP route)
Step 1 of 1: Bifunctional riboflavin kinase/FMN adenylyltransferase, gene ribF (slr1882), UniProt P73651, EC 2.7.1.26, 2.7.7.2
  riboflavin + ATP = FMN + ADP + H(+) [RHEA:14357]
  FMN + ATP + H(+) = FAD + diphosphate [RHEA:17237]
  Function: Catalyzes the phosphorylation of riboflavin to FMN followed by the adenylation of FMN to FAD.
  Evidence for the pathway: by similarity
